# piercer of microtubule wall 2 protein
KEGG ortholog K28114
Symbol: PIERCE2

[Functional classification]
  KEGG Orthology (KO) > Brite Hierarchies > Protein families: signaling and cellular processes > Cilium and associated proteins
  Cilium and associated proteins > Motile cilia and associated proteins > Other motile cilia associated proteins

[Genes in model organisms]
  Homo sapiens (human): PIERCE2
  Mus musculus (house mouse): Pierce2
  Rattus norvegicus (rat): Pierce2

[References]
  Gui M et al. De novo identification of mammalian ciliary motility proteins using cryo-EM. Cell 184:5791-5806.e19 (2021) doi:10.1016/j.cell.2021.10.007
